Blood–brain barrier integrity by microglia in health and disease: A therapeutic opportunity
Regulation of blood–brain barrier integrity by microglia in health and disease: A therapeutic opportunity. Patrick T Ronaldson, et al. J Cereb Blood Flow Metab. 2020 Dec;40(1 Suppl):S6-S24. PMC7687032, F3

Involvement of triggering receptor expressed on myeloid cells (TREM) signaling on microglial phagocytosis in Alzheimer’s disease. Amyloid-beta (Aβ) oligomers or apolipoprotein E (APOE) isoforms can activate TREM1 or TREM2 at the microglia cell surface. Activation of TREM receptors results in formation of heterologous protein complex with DAP12, thereby enabling recruitment of Syk protein tyrosine kinase and subsequent signal transduction. Downstream effectors of the TREM/DAP12 complex include ERK, phospholipase C-gamma (PLC-γ), the Vav signaling pathway, and phosphoinositide 3-kinase (PI3K). These pathways activate phagocytotic mechanisms in microglia, thereby enabling these cells to participate in clearance of Aβ plaques from the brain.

Possible Homo sapiens genes, matched automatically to the figure's text: TREM1, TREM2, APOE, SYK, MTOR
